ModelSEED biochemistry: compounds

3-(5-oxoisoxazolin-4-yl)-L-alanine (cpd32670): formula C6H8N2O4, charge 0, mass 172.14; SMILES [NH3+][C@@H](Cc1c[nH]oc1=O)C(=O)[O-]; InChIKey LVNJBTYSYFSYFG-BYPYZUCNSA-N; synonyms (2S)-2-azaniumyl-3-(5-oxo-2,5-dihydro-1,2-oxazol-4-yl)propanoate; TAN-950A; beta-(isoxazolin-5-on-4-yl)-L-alanine; MetaCyc CPD-16452; ChEBI 76856; reaction: O-Acetyl-L-serine + isoxazolin-5-one => Acetate + H+ + 3-(5-oxoisoxazolin-4-yl)-L-alanine (rxn46998)
5-hydroxycytosine (cpd32672): formula C4H5N3O2, charge 0, mass 127.102; SMILES Nc1[nH]c(=O)ncc1O; InChIKey NLLCDONDZDHLCI-UHFFFAOYSA-N; MetaCyc CPD-18016
polymyxin B5 (cpd32675): formula C56H103N16O13, charge 5, mass 1208.529; SMILES CCCCCCCCC(=O)N[C@@H](CC[NH3+])C(=O)N[C@H](C(=O)N[C@@H](CC[NH3+])C(=O)N[C@H]1CCNC(=O)[C@H]([C@@H](C)O)NC(=O)[C@H](CC[NH3+])NC(=O)[C@H](CC[NH3+])NC(=O)[C@H](CC(C)C)NC(=O)[C@@H](Cc2ccccc2)NC(=O)[C@H](CC[NH3+])NC1=O)[C@@H](C)O; InChIKey RGUCBEFVOXUBFX-KKUCYLEMSA-S; MetaCyc CPD-20061
AM-112 (cpd32676): formula C14H22N2O5, charge 0; SMILES C[C@@H](O)[C@@H]1C(=O)N2C(C(=O)[O-])=C(C(C)(C)CCC[NH3+])O[C@H]12; InChIKey MJNFEDQKHJZAEX-DNSOKLHBSA-N; synonyms (5R,6R)-3-(4-amino-1,1-dimethyl-butyl)-6-(1-hydroxyethyl)-7-keto-4-oxa-1-azabicyclo[3.2.0]hept-2-ene-2-carboxylate; MetaCyc CPD0-2598
(7Z,10Z)-hexadecadienoate (cpd32677): formula C16H27O2, charge -1, mass 251.388; SMILES CCCCC/C=C\C/C=C\CCCCCC(=O)[O-]; InChIKey WPJGPAAPSBVXNU-HZJYTTRNSA-M; synonyms (7Z,10Z)-hexadecadienoic acid; MetaCyc CPD-17290
5-hydroxyindole (cpd32679): formula C8H7NO, charge 0, mass 133.149; SMILES Oc1ccc2[nH]ccc2c1; InChIKey LMIQERWZRIFWNZ-UHFFFAOYSA-N; MetaCyc CPD-16174
5-mercaptovalerate (cpd32680): formula C5H9O2S, charge -1, mass 133.185; SMILES O=C([O-])CCCCS; InChIKey GCIZMJUHGHGRNW-UHFFFAOYSA-M; synonyms 5-mercaptovaleric acid; MetaCyc CPD-16590
beta-1,4-D-mannopyranosyl-beta-1,4-N-acetyl-D-glucosaminyl-beta-1,4-N-acetyl-D-glucosaminylamine (cpd32681): formula C22H40N3O15, charge 1, mass 586.569; SMILES CC(=O)N[C@@H]1[C@@H](O)[C@H](O[C@@H]2O[C@H](CO)[C@@H](O[C@@H]3O[C@H](CO)[C@@H](O)[C@H](O)[C@@H]3O)[C@H](O)[C@H]2NC(C)=O)[C@@H](CO)O[C@H]1[NH3+]; InChIKey NRYXKWMNFCMXOU-NOOLRNBNSA-O; MetaCyc CPD-20274; reaction: 8 H2O + alpha-D-Man-(1->2)-alpha-D-Man-(1->2)-alpha-D-Man-(1->3)-[alpha-D-Man-(1->2)-alpha-D-Man-(1->3)-[alpha-D-Man-(1->2)-alpha-D-Man-(1->6)]-alpha-D-Man-(1->6)]-beta-D-Man-(1->4)-beta-D-GlcNAc-(1->4)-alpha-D-glucosaminylamine => 8 alpha-D-Mannose + beta-1,4-D-mannopyranosyl-beta-1,4-N-acetyl-D-glucosaminyl-beta-1,4-N-acetyl-D-glucosaminylamine (rxn42072)
(3R,4E)-3-hydroxyhex-4-en-2-one (cpd32682): formula C6H10O2, charge 0, mass 114.144; SMILES C/C=C/[C@@H](O)C(C)=O; InChIKey SNHRCGORDKLMQV-FCJGRKLLSA-N; MetaCyc CPD-16988
3-C-carboxy-5-deoxy-L-xylofuranose (cpd32684): formula C6H9O6, charge -1, mass 177.133; SMILES C[C@@H]1OC(O)[C@@H](O)[C@@]1(O)C(=O)[O-]; InChIKey PAIOZXJXGSOKFN-QTWVYPCYSA-M; synonyms L-aceric acid; MetaCyc CPD-20946
IPC-1 (C26) (cpd32685): formula C50H99NO11P, charge -1, mass 921.306; SMILES CCCCCCCCCCCCCCCCCCCCCCCCCC(=O)N[C@@H](COP(=O)([O-])O[C@@H]1[C@H](O)[C@H](O)[C@@H](O)[C@H](O)[C@H]1O)[C@H](O)CCCCCCCCCCCCCCC; InChIKey ORSGBBKDFSRJSQ-PCIXLOPBSA-M; synonyms (2S,3R)-2-(hexacosanoylamino)-3-hydroxyoctadecyl (1S,2R,3R,4S,5S,6R)-2,3,4,5,6-pentahydroxycyclohexyl phosphate; IPC-A (C26); Ins-1-P-Cer(d18:0/26:0); N-(hexacosanoyl)-sphinganine-1-(1D-myo-inositol); inositol phosphoceramide A (C26); inositol phosphorylceramide A (C26); inositol-P-ceramide A (18:0/26:0); inositol-P-ceramide A (C26); MetaCyc CPD-16375; ChEBI 65089; reaction: L-1-phosphatidyl-inositols + Cer(d18:0/26:0) <=> IPC-1 (C26) + a 1,2-diacyl-sn-glycerol (rxn50228)
1-(Aminomethyl)cyclohexaneacetate (cpd32689): formula C9H17NO2, charge 0, mass 171.239; SMILES [NH3+]CC1(CC(=O)[O-])CCCCC1; InChIKey UGJMXCAKCUNAIE-UHFFFAOYSA-N; synonyms gabapentin; MetaCyc CPD-16562
3-({[(2R,3R)-3-carbamoyloxiran-2-yl]carbonyl}amino)-L-alanyl-L-valine (cpd32690): formula C12H20N4O6, charge 0, mass 316.313; SMILES CC(C)[C@H](NC(=O)[C@H](C[NH3+])NC(=O)C1OC1C(N)=O)C(=O)[O-]; InChIKey BQMJFERCSPVSGR-LHZZQDSXSA-N; synonyms dapdiamide E; MetaCyc CPD-17543; reaction: ATP + L-Valine + 3-({[(2R,3R)-3-carbamoyloxiran-2-yl]carbonyl}amino)-L-alanine <=> ADP + Phosphate + H+ + 3-({[(2R,3R)-3-carbamoyloxiran-2-yl]carbonyl}amino)-L-alanyl-L-valine (rxn43055)
Thiotimoline (cpd32692): MetaCyc CPD-17071
D-glucuronosyl-2-methyl-4-(3-methyl-1,4-dioxonaphthalen-2-yl)butanoate (cpd32694): formula C22H23O10, charge -1, mass 447.418; SMILES Cc1c(C=CC(C)C(=O)O[C@@H]2O[C@H](C(=O)[O-])[C@@H](O)[C@H](O)[C@H]2O)c(O)c2ccccc2c1O; InChIKey BNOUBKJBJSVZTQ-MFSPACQBSA-M; MetaCyc CPD-21317; reaction: UDPglucuronate + 2-methyl-4-(3-methyl-1,4-dioxonaphthalen-2-yl)butanoate <=> UDP + D-glucuronosyl-2-methyl-4-(3-methyl-1,4-dioxonaphthalen-2-yl)butanoate (rxn47802)
II-dihydromenaquinol-9 (cpd32697): formula C56H84O2, charge 0, mass 789.278; SMILES CC(C)=CCC/C(C)=C/CC/C(C)=C/CC/C(C)=C/CC/C(C)=C/CC/C(C)=C/CC/C(C)=C/CCC(C)CCC/C(C)=C/Cc1c(C)c(O)c2ccccc2c1O; InChIKey JPJNJGUVBIIAPD-ISIUCFNPSA-N; synonyms dihydromenaquinol-9; MetaCyc CPD-18075
1,10,19,22,23,24-hexahydro-2,7,12,18-tetramethyl-1,19-dioxo-3,8-divinylbiline-13,17-dipropanoate (cpd32699): formula C33H34N4O6, charge -2, mass 582.655; SMILES C=CC1=C(C)C(=O)N/C1=C/c1[nH]c(Cc2[nH]c(/C=C3/NC(=O)C(C)=C3CCC(=O)[O-])c(CCC(=O)[O-])c2C)c(C=C)c1C; InChIKey PYLPHVPVRWKPAL-PSGQPRMVSA-L; synonyms bilirubin-IX delta; delta-bilirubin; MetaCyc CPD-20038
2-{[(4-methoxybenzyl)(methyl)amino]methyl}-2-methylpropane-1,3-diol (cpd32700): formula C14H24NO3, charge 1, mass 254.348; SMILES COc1ccc(C[NH+](C)CC(C)(CO)CO)cc1; InChIKey LGEIPBYULZCRGR-UHFFFAOYSA-O; synonyms 2-{[(p-methoxybenzyl)(methyl)amino]methyl}-2-methylpropane-1,3-diol(1+); 3-hydroxy-2-(hydroxymethyl)-N-(4-methoxybenzyl)-N,2-dimethylpropan-1-aminium; MetaCyc CPD-20927; ChEBI 139164; reaction: 2-{[(4-methoxybenzyl)(methyl)amino]methyl}-2-methylpropane-1,3-diol => H2O + 1-(4-methoxyphenyl)-N-methyl-N-[(3-methyloxetan-3-yl)methyl]methanamine (rxn44192)
dihydrobotrydial (cpd32701): formula C17H28O5, charge 0, mass 312.405; SMILES CC(=O)O[C@H]1C[C@@H](C)[C@@H]2[C@@H](O)OC[C@@]3(C)CC(C)(C)[C@H]1[C@]23O; InChIKey QUGYVDURDBEQRB-CJNHKLDISA-N; MetaCyc CPD-20915
(2S)-2-amino-3-[(1S)-4-oxocyclohex-2-en-1-yl]propanoate (cpd32702): formula C9H13NO3, charge 0, mass 183.207; SMILES [NH3+][C@@H](C[C@H]1C=CC(=O)CC1)C(=O)[O-]; InChIKey XMTRSDSWKYNAPU-XPUUQOCRSA-N; MetaCyc CPD-17557
a holo citrate-lyase (cpd32705): synonyms holo citrate-lyase; MetaCyc CPD-15860
(9Z,11E,1'E)-12-(1'Z-hexenyloxy)-9,11-dodecadienoate (cpd32707): formula C18H29O3, charge -1, mass 293.425; SMILES CCCC/C=C\O/C=C/C=C\CCCCCCCC(=O)[O-]; InChIKey NQNHRHWFZHFAAH-BNCLGWHASA-M; synonyms (9Z,11E,1'E)-12-(1'Z-hexenyloxy)-9,11-dodecadienoic acid; (omega5Z)-etheroleate; (omega5Z)-etheroleic acid; MetaCyc CPD-21299; reaction: 13(S)-HPODE => H2O + (9Z,11E,1'E)-12-(1'Z-hexenyloxy)-9,11-dodecadienoate (rxn43981)
2,3-O-diphytanyl-sn-glycero-1-phospho(alpha-D-glucosaminyl)-myo-inositol (cpd32708): formula C55H110NO15P, charge 0, mass 1056.445; SMILES CC(C)CCC[C@@H](C)CCC[C@@H](C)CCC[C@@H](C)CCOC[C@@H](COP(=O)([O-])O[C@H]1[C@H](O)[C@@H](O)[C@H](O)[C@@H](O)[C@H]1O[C@H]1O[C@H](CO)[C@@H](O)[C@H](O)[C@H]1[NH3+])OCC[C@H](C)CCC[C@H](C)CCC[C@H](C)CCCC(C)C; InChIKey BOYNQRHLLKMTHA-IWRKNVKKSA-N; synonyms 2,3-bis-O-phytanyl-sn-glycero-1-phospho-1'-(2'-O-alpha-D-glucosaminyl)-myo-inositol; alpha-D-glucosaminyl archaetidyl-myo-inositol; MetaCyc CPD-19668
(8E,10E)-dodeca-8,10-dienoate (cpd32709): formula C12H19O2, charge -1, mass 195.281; SMILES C/C=C/C=C/CCCCCCC(=O)[O-]; InChIKey RIRWUBGRKQQBBQ-MQQKCMAXSA-M; MetaCyc CPD-17797; reaction: 2 NADPH + 3 H+ + (8E,10E)-dodeca-8,10-dienoate <=> H2O + 2 NADP + (8E,10E)-dodeca-8,10-dienol (rxn44845)
16beta,17beta-dihydroxyandrost-4-en-3-one (cpd32715): formula C19H28O3, charge 0, mass 304.428; SMILES C[C@]12CC[C@H]3[C@@H](CC=C4CC(=O)CC[C@@]43C)[C@@H]1C[C@H](O)[C@@H]2O; InChIKey FCIRLUVNFJRTCU-KYQPOWKGSA-N; synonyms 16beta-hydroxytestosterone; MetaCyc CPD-20502; ChEBI 83027; reaction: O2 + Testosterone + reduced [NADPH--hemoprotein reductase] <=> H2O + H+ + 16beta,17beta-dihydroxyandrost-4-en-3-one + oxidized [NADPH--hemoprotein reductase] (rxn52253)
genistein 7-O-gentiobioside (cpd32716): formula C27H29O15, charge -1, mass 594.525; SMILES O=c1c(-c2ccc(O)cc2)coc2cc(O[C@@H]3O[C@H](CO[C@@H]4O[C@H](CO)[C@@H](O)[C@H](O)[C@H]4O)[C@@H](O)[C@H](O)[C@H]3O)cc([O-])c12; InChIKey YKBIHKIVJICDCU-UMUUNPGWSA-M; synonyms genistin 7-O-gentiobioside; genistin 7-gentiobioside; MetaCyc CPD-14848; reaction: UDP-glucose + genistin => UDP + H+ + genistein 7-O-gentiobioside (rxn42172)
(3E)-hexadecenoate (cpd32718): formula C16H29O2, charge -1, mass 253.404; SMILES CCCCCCCCCCCC/C=C/CC(=O)[O-]; InChIKey PCBKWKNYISJGPJ-BUHFOSPRSA-M; synonyms (E)-hexadec-3-enoate; MetaCyc CPD-17299
methyl fusarate (cpd32719): formula C11H15NO2, charge 0, mass 193.245; SMILES CCCCc1ccc(C(=O)OC)nc1; InChIKey QHFSYCQAXCWCQO-UHFFFAOYSA-N; synonyms methyl fusaric acid; MetaCyc CPD-18034; reaction: methyl fusarate => Fusaric acid (rxn41898)
CCRIS 1521 (cpd32720): formula C20H26O3, charge 0, mass 314.424; SMILES C[C@@]12C=Cc3occc3[C@H]1CC[C@@]13C[C@@H](CC[C@H]12)[C@@](O)(CO)C3; InChIKey JEKMKNDURXDJAD-HWUKTEKMSA-N; synonyms kahweol; MetaCyc CPD-16468
2-butylpropanedioate (cpd32721): formula C7H11O4, charge -1, mass 158.154; SMILES CCCCC(C(=O)[O-])C(=O)O; InChIKey MCRZWYDXIGCFKO-UHFFFAOYSA-M; synonyms butylmalonate; butylmalonic acid; n-butylmalonate; MetaCyc CPD-20937
O-dodecanoyl-L-carnitine (cpd32723): formula C19H37NO4, charge 0, mass 343.506; SMILES CCCCCCCCCCCC(=O)O[C@H](CC(=O)[O-])C[N+](C)(C)C; InChIKey FUJLYHJROOYKRA-QGZVFWFLSA-N; synonyms (-)-Lauroylcarnitine; (3R)-3-(dodecanoyloxy)-4-(trimethylammonio)butanoate; (3R)-3-(dodecanoyloxy)-4-(trimethylazaniumyl)butanoate; (R)-Dodecanoylcarnitine; O-lauroyl-L-carnitine; Dodecanoyl-L-carnitine; L-Carnitine dodecanoyl ester; Lauroyl-L(-)-carnitin; MetaCyc CPD-19743; ChEBI 77086; reaction: Carnitine + Lauroyl-CoA <=> CoA + O-dodecanoyl-L-carnitine (rxn40543)
2,3-bis-O-phytanyl-sn-glycerol (cpd32724): formula C43H88O3, charge 0, mass 653.166; SMILES CC(C)CCC[C@@H](C)CCC[C@@H](C)CCC[C@@H](C)CCOC[C@@H](CO)OCC[C@H](C)CCC[C@H](C)CCC[C@H](C)CCCC(C)C; InChIKey ISDBCJSGCHUHFI-UMZPFTBHSA-N; synonyms C20,20-archaeol; archeaol; MetaCyc CPD-17762; reaction: UDP-glucose + 2,3-bis-O-phytanyl-sn-glycerol <=> UDP + H+ + monoglucosylarchaeol (rxn57145)
uttroside B (cpd32725): formula C56H94O28, charge 0, mass 1215.342; SMILES C[C@H](CC[C@@]1(O)O[C@H]2C[C@H]3[C@@H]4CC[C@H]5C[C@@H](O[C@@H]6O[C@H](CO)[C@H](O[C@@H]7O[C@H](CO)[C@@H](O)[C@H](O[C@@H]8OC[C@@H](O)[C@H](O)[C@H]8O)[C@H]7O[C@@H]7O[C@H](CO)[C@@H](O)[C@H](O)[C@H]7O)[C@H](O)[C@H]6O)CC[C@]5(C)[C@H]4CC[C@]3(C)[C@H]2[C@@H]1C)CO[C@@H]1O[C@H](CO)[C@@H](O)[C@H](O)[C@H]1O; InChIKey FJLUJBDSFBGOPL-YOKUEUOXSA-N; MetaCyc CPD-18759
ferriheme o (cpd32726): formula C49H56FeN4O5, charge 1, mass 836.852; SMILES C=CC1=C(C)C2=[N+]3C1=Cc1c(C)c(CCC(=O)[O-])c4[n]1[Fe+]31[n]3c(c(C)c([C@@H](O)CC/C=C(\C)CC/C=C(\C)CCC=C(C)C)c3=C2)=CC2=[N+]1C(=C4)C(CCC(=O)[O-])=C2C; InChIKey MVVCCOIDXRNHLI-ARQJTVBPSA-L; MetaCyc CPD-17067
4-MuGal (cpd32728): formula C16H18O8, charge 0, mass 338.313; SMILES Cc1cc(=O)oc2cc(O[C@@H]3O[C@H](CO)[C@H](O)[C@H](O)[C@H]3O)ccc12; InChIKey YUDPTGPSBJVHCN-DZQJYWQESA-N; synonyms 4-methylumbelliferyl-beta-D-galactopyranoside; 4-methylumbelliferyl-beta-D-galactoside; 7-(beta-D-Galactopyranosyloxy)-4-methyl-2H-1-benzopyran-2-one; MetaCyc CPD-20478